AP1G2: pathway-derived functional interactions
Reactome functional interaction network. Organism: Homo sapiens.

AP1G2 is functionally linked, without direction, to [same complex, shared input] CHMP2A, HGS.